Pyridoxal
Rattus norvegicus, Comparative Toxicogenomics Database, MeSH D011730

Effects on cell and tissue processes:
- [1,2-bis(2,4,6-tribromophenoxy)ethane affects cellular metabolic process] which results in increased abundance of Pyridoxal, in Serum (PMID 38969211)
- [[Selenium deficiency co-treated with T-2 Toxin] affects heterocycle metabolic process] which results in decreased abundance of Pyridoxal, in Heart (PMID 38796086)
- [acetosulfame affects metabolic process] which results in increased abundance of Pyridoxal, in Feces (PMID 35588986)
